PFKFB3: innate immunity interactions
Curated in InnateDB. Organism: Homo sapiens.

- PFKFB3 interacts with ELAVL1 (physical association; PFKFB3 rna). anti bait coimmunoprecipitation, epithelial cell, cervical cancer cell line, PMID 19322201
- Phosphorylation of PFKFB3 by AKT1 (phosphorylation reaction; AKT1 as enzyme, PFKFB3 as enzyme target). in-gel kinase assay, PMID 15896703
- Phosphorylation of PFKFB3 by PRKCA (phosphorylation reaction; PRKCA as enzyme, PFKFB3 as enzyme target). in-gel kinase assay, PMID 15896703